# gliosarcoma
Organism: Homo sapiens
Source: DisGeNet, disease

Members (16):
- CYP2B6, CYP2C18, EGFR, FGFR1, FGFR3, IDH1, LZTR1, MGMT, NFKBIA, POR, PPARG, SEPTIN14, TACC1, TACC3, TP53, VEGFA